Organism: Bacillus pumilus SAFR-032
Source: RegPrecise 3
Regulator type: RNA regulatory element
Size: 1 genes in 1 operons
Method: comparative genomics reconstruction; positions are relative to the first gene's start codon

Regulated operons:
Operon trpS
  Element: TACTGTTGCGATGAA... at -273 (score 126.8)
  trpS (BPUM_1068): Tryptophanyl-tRNA synthetase (EC 6.1.1.2)

Regulon: T-box(Trp) regulon
Biological process: Amino acid metabolism
Effector: Trp-tRNA
Regulator family: RF00230
Regulog: T-box(Trp) - Bacillales
